Pathway figure: Premature Senescence of T-cells Favors Bone Loss During Osteolytic Diseases. A New Concern in the Osteoimmunology Arena
Paper: Premature Senescence of T-cells Favors Bone Loss During Osteolytic Diseases. A New Concern in the Osteoimmunology Arena. Luis González-Osuna, et al. Aging Dis. 2021 Aug;12(5):1150-1161. PMC8279535, F3
Possible Homo sapiens genes, matched automatically to the figure's text: CD4, TNF, FOXP3, WNT10B
Possible Mus musculus genes, matched automatically to the figure's text: Cd4, Tnf, Foxp3, Wnt10b

Caption: Role of T lymphocytes during osteoimmunology. Under physiological conditions, the balance between the osteolytic activity of T-helper type-17 (Th17) lymphocytes and bone protective activity of T regulatory (Treg) lymphocytes controls the maintenance of bone tissue homeostasis. Th17 lymphocytes express the transcription factor retinoid acid receptor-related orphan nuclear receptor C2 (RORC2) and induce osteoclastogenesis and activation of mature osteoclasts by producing tumor necrosis factor (TNF)-α, interleukin (IL)-17A, and receptor-activator of nuclear factor κB ligand (RANKL). Treg lymphocytes express the transcription factor forkhead box P3 (Foxp3), overexpress the cell surface marker CD25, and inhibit osteoclastogenesis and osteoclast activity mainly by producing transforming growth factor (TGF)-β1 and IL-10. It is noteworthy that Foxp3+CD25high Treg lymphocytes can directly inhibit the differentiation, proliferation, and function of RORC2+ Th17 lymphocytes. Moreover, Foxp3+CD25high Treg lymphocytes can promote the production of Wnt10b by CD8+ T lymphocytes, which induces the differentiation of osteoblasts precursors through the Wnt-β-catenin-signaling pathway and consequently promotes bone formation (Created with BioRender.com).
